Interactions between circadian disorders and the TGFB1 signaling and WNT/Beta-catenin pathway in the energetic metabolism of fibrosis
Thermodynamic Aspects and Reprogramming Cellular Energy Metabolism during the Fibrosis Process. Alexandre Vallée, et al. Int J Mol Sci. 2017 Dec;18(12):2537. PMC5751140, Figure 5

Interactions between circadian disorders and the TGF-β1 signaling and WNT/β-catenin pathway in the energetic metabolism of fibrosis. Circadiam rhytms disorders are observed in fibrosis. Dysregulation of Bmal1 induces activation of WNT pathway. PI3K/Akt pathway is activated by β-catenin accumulation and nuclear translocation. The activation of β-catenin induces transcription of WNT target genes (PDK, MCT-1, c-Myc, cyclin D, PKM2). PDK inhibits the PDH complex in mitochondria, thus pyruvate can’t be fully converted into acetyl-CoA and enter the TCA cycle. C-Myc and cyclin D activates LDH-A which converts cytosolic pyruvate into lactate. This effect is called aerobic glycolisys. Activation of WNT/β-catenin pathway induces aerobic glycolisys in fibrosis. Bmal1 stimulation activates TGF-β1 by activating Smad3 and inhibiting GSK-3β, and then activates fibroblast differentiation into myofibroblasts. PDK, pyruvate dehydrogenase kinase; APC, Adenomatous Polyposis coli; GSK-3β, glycogen synthase kinase 3 β; TCF/LEF, T-cell factor/lymphoid enhancer factor; MCT-1, Monocarboxylate Transporter 1; LDH-A, Lactat Dehydrogenase A; PI3K, Phosphatidylinositol−4,5-biphosphatase 3-kinase, PKM2, Pyruvate Kinase M2; PDH, pyruvate dehydrogenase; TCA cycle, Tricarboxylic acid cycle.

Candidate Homo sapiens genes, from OCR of the figure and alias matching: PIK3CG, WNT10B, WNT2B, WNT9A, WNT8A, PIK3CB, PIK3CD, WNT7B, AKT1, WNT8B, WNT11, PIK3R3, PIK3R4, PIK3CA, WNT6, WNT7A, WNT2, CTNNB1, AKT2, TGFB1, PIK3R6, PIK3R5, WNT3, WNT9B, AKT3, WNT4, WNT1, WNT5A, WNT3A, WNT16, WNT5B, WNT10A
